Compound: 3-Phospho-D-erythronate
KEGG compound C03356

[Properties]
Formula: C4H9O8P
Exact mass: 216.0035
Mol weight: 216.08

[Reactions]
3-Phospho-D-erythronate <=> Phosphoenol-4-deoxy-3-tetrulosonate + H2O (R04206, EC 4.2.1.11)

[Cross-references]
PubChem: 6195
ChEBI: 1656
J-GLOBAL: J2.741.589J
